One subsystem of Curated model of A. baumannii AYE (BioModels MODEL2406250007), a genome-scale metabolic model of Acinetobacter baumannii AYE: 3 reactions and 1 gene.

reaction | equation | compartment | EC | gene rule | PMID
L arganine reversible transport via proton symport | L-Arginine [extracellular space] + H+ [extracellular space] -> L-Arginine [cytosol] + H+ [cytosol] | several | - | - | -
L-arginine transport via ABC system | L-Arginine [extracellular space] + ATP [cytosol] + H2O [cytosol] -> ADP [cytosol] + L-Arginine [cytosol] + H+ [cytosol] + Phosphate [cytosol] | several | 3.6.3.21 | - | -
Arginine/ornithine antiporter | L-Arginine [extracellular space] + Ornithine [cytosol] -> L-Arginine [cytosol] + Ornithine [extracellular space] | several | - | ABAYE_RS14320 | -

Subsystem: ARG transport